Organism: Salmonella paratyphi A (strain ATCC 9150 / SARB42)

Sub-pathway: dTMP from thymine
Step 1 of 2: Thymidine phosphorylase, gene deoA (SPA4382), UniProt Q5PK22, EC 2.4.2.4
  thymidine + phosphate = 2-deoxy-alpha-D-ribose 1-phosphate + thymine [RHEA:16037]
  Function: The enzymes which catalyze the reversible phosphorolysis of pyrimidine nucleosides are involved in the degradation of these compounds and in their utilization as carbon and energy sources, or in the rescue of pyrimidine bases for nucleotide synthesis.
  Evidence for the pathway: by sequence model

Pathway: dTMP biosynthesis via salvage pathway (pyrimidine metabolism) in Salmonella paratyphi A (strain ATCC 9150 / SARB42).
